CAZyme families that share one substrate:

GH116 (EC 3.2.1.37)

Together, these records describe CAZyme families acting on beta-glucan;exo-polysaccharide.